Transport, Inner Membrane in Escherichia coli LF82 (part 2 of 2)
Subsystem of iLF82_1304, a genome-scale metabolic model of Escherichia coli LF82. It holds 325 reactions and 230 genes.

170. L-alanyl-D-glutamate transport in via proton symport (periplasm)
   L-alanine-D-glutamate [periplasm] + H+ [periplasm] => L-alanine-D-glutamate [cytosol] + H+ [cytosol]
   Genes: tppB [LF82_2293] or yhiP [LF82_3315] or yjdL [LF82_3443] or ybgH [LF82_2611]

171. L-alanyl-L-glutamate transport in via proton symport (periplasm)
   L-alanine-L-glutamate [periplasm] + H+ [periplasm] => L-alanine-L-glutamate [cytosol] + H+ [cytosol]
   Genes: tppB [LF82_2293] or yhiP [LF82_3315] or yjdL [LF82_3443] or ybgH [LF82_2611]

172. D-galactose transport via ABC system (periplasm), EC 3.6.3.17
   ATP [cytosol] + D-Galactose [periplasm] + H2O [cytosol] => ADP [cytosol] + D-Galactose [cytosol] + H+ [cytosol] + Phosphate [cytosol]
   Genes: (mglA [LF82_1338] and mglB [LF82_1339] and mglC [LF82_1340]) or (yjfF [LF82_3459] and ytfQ [LF82_3714] and ytfR [LF82_3715] and ytfT [LF82_3716])

173. D-galactose transport in via proton symport (periplasm)
   D-Galactose [periplasm] + H+ [periplasm] => D-Galactose [cytosol] + H+ [cytosol]
   Genes: galP [LF82_0796]

174. D-Glucosamine 6-phosphate transport via phosphate antiport (periplasm)
   D-Glucosamine 6-phosphate [periplasm] + 2 Phosphate [cytosol] => D-Glucosamine 6-phosphate [cytosol] + 2 Phosphate [periplasm]
   Genes: uhpT [LF82_2367]

175. L-Lyxose transport via proton symport (periplasm)
   H+ [periplasm] + L-Lyxose [periplasm] => H+ [cytosol] + L-Lyxose [cytosol]
   Genes: rhaT [LF82_1870]

176. D-Malate transport via proton symport (2 H) (periplasm)
   2 H+ [periplasm] + D-Malate [periplasm] => 2 H+ [cytosol] + D-Malate [cytosol]
   Genes: dctA [LF82_0447]

177. Maltohexaose transport via ABC system (periplasm)
   ATP [cytosol] + H2O [cytosol] + Maltohexaose [periplasm] => ADP [cytosol] + H+ [cytosol] + Maltohexaose [cytosol] + Phosphate [cytosol]
   Genes: malE [LF82_1257] and malF [LF82_1258] and malG [LF82_1259] and malK [LF82_1261]

178. D-glucosamine transport via PEP:Pyr PTS (periplasm)
   D-Glucosamine [periplasm] + Phosphoenolpyruvate [cytosol] => D-Glucosamine 6-phosphate [cytosol] + Pyruvate [cytosol]
   Genes: manX [LF82_1271] and manY [LF82_1272] and manZ [LF82_1273] and ptsH [LF82_1769] and ptsI [LF82_1770]

179. Maltopentaose transport via ABC system (periplasm)
   ATP [cytosol] + H2O [cytosol] + Maltopentaose [periplasm] => ADP [cytosol] + H+ [cytosol] + Maltopentaose [cytosol] + Phosphate [cytosol]
   Genes: malE [LF82_1257] and malF [LF82_1258] and malG [LF82_1259] and malK [LF82_1261]

180. Maltotriose transport via ABC system (periplasm), EC 3.6.3
   ATP [cytosol] + H2O [cytosol] + Maltotriose [periplasm] => ADP [cytosol] + H+ [cytosol] + Maltotriose [cytosol] + Phosphate [cytosol]
   Genes: malE [LF82_1257] and malF [LF82_1258] and malG [LF82_1259] and malK [LF82_1261]

181. Maltotetraose transport via ABC system (periplasm), EC 3.6.3
   ATP [cytosol] + H2O [cytosol] + Maltotetraose [periplasm] => ADP [cytosol] + H+ [cytosol] + Maltotetraose [cytosol] + Phosphate [cytosol]
   Genes: malE [LF82_1257] and malF [LF82_1258] and malG [LF82_1259] and malK [LF82_1261]

182. Melibiose transport in via antiport (periplasm)
   H+ [periplasm] + Melibiose [cytosol] => H+ [cytosol] + Melibiose [periplasm]
   Genes: ydeA [LF82_2815]

183. Methanol reversible transport via diffusion (periplasm)
   Methanol [periplasm] <=> Methanol [cytosol]
   Genes: none (spontaneous)

184. Maltose transport via ABC system (periplasm), EC 3.6.3.19
   ATP [cytosol] + H2O [cytosol] + Maltose [periplasm] => ADP [cytosol] + H+ [cytosol] + Maltose [cytosol] + Phosphate [cytosol]
   Genes: malE [LF82_1257] and malF [LF82_1258] and malG [LF82_1259] and malK [LF82_1261]

185. Maltose transport via PEP:Pyr PTS (periplasm)
   Maltose [periplasm] + Phosphoenolpyruvate [cytosol] => Maltose 6'-phosphate [cytosol] + Pyruvate [cytosol]
   Genes: crr [LF82_0357] and malX [LF82_1267] and ptsH [LF82_1769] and ptsI [LF82_1770]

186. D-methionine transport via ABC system (periplasm)
   ATP [cytosol] + H2O [cytosol] + D-Methionine [periplasm] => ADP [cytosol] + H+ [cytosol] + D-Methionine [cytosol] + Phosphate [cytosol]
   Genes: metI [LF82_1324] and metN [LF82_1328] and metQ [LF82_1329]

187. Mannose-6-phosphate transport via phosphate antiport (periplasm)
   D-Mannose 6-phosphate [periplasm] + 2 Phosphate [cytosol] => D-Mannose 6-phosphate [cytosol] + 2 Phosphate [periplasm]
   Genes: uhpT [LF82_2367]

188. L-methionine S-oxide transport via ABC system (periplasm)
   ATP [cytosol] + H2O [cytosol] + L-Methionine Sulfoxide [periplasm] => ADP [cytosol] + H+ [cytosol] + L-Methionine Sulfoxide [cytosol] + Phosphate [cytosol]

189. L-methionine R-oxide transport via ABC system (periplasm)
   ATP [cytosol] + H2O [cytosol] + L-methionine-R-sulfoxide [periplasm] => ADP [cytosol] + H+ [cytosol] + L-methionine-R-sulfoxide [cytosol] + Phosphate [cytosol]

190. D-mannose transport via PEP:Pyr PTS (periplasm)
   D-Mannose [periplasm] + Phosphoenolpyruvate [cytosol] => D-Mannose 6-phosphate [cytosol] + Pyruvate [cytosol]
   Genes: manX [LF82_1271] and manY [LF82_1272] and manZ [LF82_1273] and ptsH [LF82_1769] and ptsI [LF82_1770]

191. L-methionine transport via ABC system (periplasm)
   ATP [cytosol] + H2O [cytosol] + L-Methionine [periplasm] => ADP [cytosol] + H+ [cytosol] + L-Methionine [cytosol] + Phosphate [cytosol]
   Genes: metI [LF82_1324] and metN [LF82_1328] and metQ [LF82_1329]

192. Mannitol transport via PEP:Pyr PTS (periplasm)
   D-Mannitol [periplasm] + Phosphoenolpyruvate [cytosol] => D-Mannitol 1-phosphate [cytosol] + Pyruvate [cytosol]
   Genes: mtlA [LF82_1406] and ptsH [LF82_1769] and ptsI [LF82_1770]

193. Manganese (Mn+2) transport in via proton symport (periplasm)
   H+ [periplasm] + Manganese [periplasm] => H+ [cytosol] + Manganese [cytosol]
   Genes: mntH [LF82_1363]

194. Methanesulfonate transport via ABC system (periplasm)
   ATP [cytosol] + H2O [cytosol] + Methanesulfonate [periplasm] => ADP [cytosol] + H+ [cytosol] + Methanesulfonate [cytosol] + Phosphate [cytosol]
   Genes: ssuA [LF82_2188] and ssuB [LF82_2189] and ssuC [LF82_2190]

195. Nicotinic acid uptake (periplasm)
   Nicotinate [periplasm] => Nicotinate [cytosol]

196. NMN permease (periplasm)
   NMN [periplasm] => NMN [cytosol]
   Genes: pnuC [LF82_1681]

197. NMN transport via NMN glycohydrolase (periplasm), EC 3.2.2.14
   H2O [cytosol] + NMN [periplasm] => H+ [cytosol] + Nicotinamide [cytosol] + Alpha-D-Ribose 5-phosphate [cytosol]

198. D-gluconate transport via proton symport, reversible (periplasm)
   D-Gluconate [periplasm] + H+ [periplasm] <=> D-Gluconate [cytosol] + H+ [cytosol]
   Genes: gntU [LF82_0911] or gntT [LF82_0910] or idnT [LF82_1093]

199. Orotate transport via proton symport (2 H) (periplasm)
   2 H+ [periplasm] + Orotate [periplasm] => 2 H+ [cytosol] + Orotate [cytosol]
   Genes: dctA [LF82_0447]

200. Phosphatidate transport via ABC system (n-C12:0, periplasm)
   ATP [cytosol] + H2O [cytosol] + 1,2-didodecanoyl-sn-glycerol 3-phosphate [cytosol] => ADP [cytosol] + H+ [cytosol] + 1,2-didodecanoyl-sn-glycerol 3-phosphate [periplasm] + Phosphate [cytosol]
   Genes: msbA [LF82_1398]

201. Phosphatidate transport via ABC system (n-C14:0, periplasm)
   ATP [cytosol] + H2O [cytosol] + 1,2-ditetradecanoyl-sn-glycerol 3-phosphate [cytosol] => ADP [cytosol] + H+ [cytosol] + 1,2-ditetradecanoyl-sn-glycerol 3-phosphate [periplasm] + Phosphate [cytosol]
   Genes: msbA [LF82_1398]

202. Phosphatidate transport via ABC system (n-C14:1, periplasm)
   ATP [cytosol] + H2O [cytosol] + 1,2-ditetradec-7-enoyl-sn-glycerol 3-phosphate [cytosol] => ADP [cytosol] + H+ [cytosol] + 1,2-ditetradec-7-enoyl-sn-glycerol 3-phosphate [periplasm] + Phosphate [cytosol]
   Genes: msbA [LF82_1398]

203. Phosphatidate transport via ABC system (n-C16:0, periplasm)
   ATP [cytosol] + H2O [cytosol] + 1,2-dihexadecanoyl-sn-glycerol 3-phosphate [cytosol] => ADP [cytosol] + H+ [cytosol] + 1,2-dihexadecanoyl-sn-glycerol 3-phosphate [periplasm] + Phosphate [cytosol]
   Genes: msbA [LF82_1398]

204. Phosphatidate transport via ABC system (n-C16:1, periplasm)
   ATP [cytosol] + H2O [cytosol] + 1,2-dihexadec-9-enoyl-sn-glycerol 3-phosphate [cytosol] => ADP [cytosol] + H+ [cytosol] + 1,2-dihexadec-9-enoyl-sn-glycerol 3-phosphate [periplasm] + Phosphate [cytosol]
   Genes: msbA [LF82_1398]

205. Phosphatidate transport via ABC system (n-C18:0, periplasm)
   ATP [cytosol] + H2O [cytosol] + 1,2-dioctadecanoyl-sn-glycerol 3-phosphate [cytosol] => ADP [cytosol] + H+ [cytosol] + 1,2-dioctadecanoyl-sn-glycerol 3-phosphate [periplasm] + Phosphate [cytosol]
   Genes: msbA [LF82_1398]

206. Phosphatidate transport via ABC system (n-C18:1, periplasm)
   ATP [cytosol] + H2O [cytosol] + 1,2-dioctadec-11-enoyl-sn-glycerol 3-phosphate [cytosol] => ADP [cytosol] + H+ [cytosol] + 1,2-dioctadec-11-enoyl-sn-glycerol 3-phosphate [periplasm] + Phosphate [cytosol]
   Genes: msbA [LF82_1398]

207. Phenylacetaldehyde reversible transport via proton symport (periplasm)
   H+ [periplasm] + Phenylacetaldehyde [periplasm] <=> H+ [cytosol] + Phenylacetaldehyde [cytosol]

208. Protoheme transport via ABC system (periplasm), EC 3.6.3.41
   ATP [cytosol] + H2O [cytosol] + Protoheme [cytosol] => ADP [cytosol] + H+ [cytosol] + Protoheme [periplasm] + Phosphate [cytosol]
   Genes: ccmA [LF82_0273] and ccmB [LF82_0274] and ccmC [LF82_0275] and ccmD [LF82_0276] and ccmE [LF82_0277]

209. L-phenylalanine reversible transport via proton symport (periplasm)
   H+ [periplasm] + L-Phenylalanine [periplasm] <=> H+ [cytosol] + L-Phenylalanine [cytosol]
   Genes: yddG [LF82_2811] or aroP [LF82_0151] or pheP [LF82_1637]

210. Pantothenate sodium symporter (periplasm)
   Sodium [periplasm] + (R)-Pantothenate [periplasm] => Sodium [cytosol] + (R)-Pantothenate [cytosol]
   Genes: panF [LF82_1596]

211. Propanal transport via channel (periplasm)
   Propanal [cytosol] <=> Propanal [periplasm]

212. Na+/Propionate symporter (periplasm)
   Sodium [periplasm] + Propionate (n-C3:0) [periplasm] => Sodium [cytosol] + Propionate (n-C3:0) [cytosol]
   Genes: putP [LF82_1788]

213. 3-phenylpropionate transport via proton symport, reversible (periplasm)
   H+ [periplasm] + Phenylpropanoate [periplasm] <=> H+ [cytosol] + Phenylpropanoate [cytosol]
   Genes: hcaT [LF82_0964]

214. Na+/Proline-L symporter (periplasm)
   Sodium [periplasm] + L-Proline [periplasm] => Sodium [cytosol] + L-Proline [cytosol]
   Genes: putP [LF82_1788]

215. L-proline reversible transport via proton symport (periplasm)
   H+ [periplasm] + L-Proline [periplasm] <=> H+ [cytosol] + L-Proline [cytosol]
   Genes: proP [LF82_1732]

216. L-Prolinylglycine (Pro-Gly) transport via ABC system (periplasm)
   ATP [cytosol] + H2O [cytosol] + L-Prolinylglycine [periplasm] => ADP [cytosol] + H+ [cytosol] + Phosphate [cytosol] + L-Prolinylglycine [cytosol]
   Genes: dppA [LF82_0515] and dppB [LF82_0516] and dppC [LF82_0517] and dppD [LF82_0518] and dppF [LF82_0519]

217. L-proline transport via ABC system (periplasm)
   ATP [cytosol] + H2O [cytosol] + L-Proline [periplasm] => ADP [cytosol] + H+ [cytosol] + Phosphate [cytosol] + L-Proline [cytosol]
   Genes: proV [LF82_1735] and proW [LF82_1736] and proX [LF82_1737]

218. Phosphatidylethanolamine transport via ABC system (n-C12:0, periplasm)
   ATP [cytosol] + H2O [cytosol] + Phosphatidylethanolamine (didodecanoyl, n-C12:0) [cytosol] => ADP [cytosol] + H+ [cytosol] + Phosphatidylethanolamine (didodecanoyl, n-C12:0) [periplasm] + Phosphate [cytosol]
   Genes: msbA [LF82_1398]

219. Quinate transport (periplasm)
   Quinate [periplasm] <=> Quinate [cytosol]

220. Phosphatidylethanolamine transport via ABC system (n-C14:0, periplasm)
   ATP [cytosol] + H2O [cytosol] + Phosphatidylethanolamine (ditetradecanoyl, n-C14:0) [cytosol] => ADP [cytosol] + H+ [cytosol] + Phosphatidylethanolamine (ditetradecanoyl, n-C14:0) [periplasm] + Phosphate [cytosol]
   Genes: msbA [LF82_1398]

221. Phosphatidylethanolamine transport via ABC system (n-C14:1, periplasm)
   ATP [cytosol] + H2O [cytosol] + Phosphatidylethanolamine (ditetradec-7-enoyl, n-C14:1) [cytosol] => ADP [cytosol] + H+ [cytosol] + Phosphatidylethanolamine (ditetradec-7-enoyl, n-C14:1) [periplasm] + Phosphate [cytosol]
   Genes: msbA [LF82_1398]

222. Putrescine transport via ABC system (periplasm), EC 3.6.3.31
   ATP [cytosol] + H2O [cytosol] + Putrescine [periplasm] => ADP [cytosol] + H+ [cytosol] + Phosphate [cytosol] + Putrescine [cytosol]
   Genes: (potF [LF82_1689] and potG [LF82_1690] and potH [LF82_1691] and potI [LF82_1692]) or (potA [LF82_1684] and potB [LF82_1685] and potC [LF82_1686] and potD [LF82_1687]) or (ydcS [LF82_2802] and ydcT [LF82_2803] and ydcU [LF82_2804] and ydcV [LF82_2805])

223. Putrescine/ornithine antiporter (periplasm)
   Ornithine [cytosol] + Putrescine [periplasm] <=> Ornithine [periplasm] + Putrescine [cytosol]
   Genes: potE [LF82_1688]

224. Arginine/ornithine antiporter (periplasm)
   L-Arginine [periplasm] + Ornithine [cytosol] <=> L-Arginine [cytosol] + Ornithine [periplasm]
   Genes: ydgI [LF82_2845]

225. Arginine/agmatine antiport (periplasm)
   Agmatine [cytosol] + L-Arginine [periplasm] <=> Agmatine [periplasm] + L-Arginine [cytosol]
   Genes: adiC [LF82_0038]

226. L-arginine transport out via proton antiport (cytoplasm to periplasm)
   L-Arginine [cytosol] + H+ [periplasm] => L-Arginine [periplasm] + H+ [cytosol]
   Genes: argO [LF82_0124]

227. L-arginine transport via ABC system (periplasm), EC 3.6.3.21
   L-Arginine [periplasm] + ATP [cytosol] + H2O [cytosol] => ADP [cytosol] + L-Arginine [cytosol] + H+ [cytosol] + Phosphate [cytosol]
   Genes: (argT [LF82_0129] and hisM [LF82_1007] and hisP [LF82_1008] and hisQ [LF82_1009]) or (artI [LF82_0153] and artJ [LF82_0154] and artM [LF82_0155] and artP [LF82_0156] and artQ [LF82_0157])

228. Ornithine transport via ABC system (periplasm), EC 3.6.3.21
   ATP [cytosol] + H2O [cytosol] + Ornithine [periplasm] => ADP [cytosol] + H+ [cytosol] + Ornithine [cytosol] + Phosphate [cytosol]
   Genes: argT [LF82_0129] and hisM [LF82_1007] and hisP [LF82_1008] and hisQ [LF82_1009]

229. Putrescine transport in via proton symport
   H+ [periplasm] + Putrescine [periplasm] => H+ [cytosol] + Putrescine [cytosol]
   Genes: potE [LF82_1688]

230. Phosphatidylethanolamine transport via ABC system (n-C16:0, periplasm)
   ATP [cytosol] + H2O [cytosol] + Phosphatidylethanolamine (dihexadecanoyl, n-C16:0) [cytosol] => ADP [cytosol] + H+ [cytosol] + Phosphatidylethanolamine (dihexadecanoyl, n-C16:0) [periplasm] + Phosphate [cytosol]
   Genes: msbA [LF82_1398]

231. D-ribose transport via ABC system (periplasm), EC 3.6.3.17
   ATP [cytosol] + H2O [cytosol] + D-Ribose [periplasm] => ADP [cytosol] + H+ [cytosol] + Phosphate [cytosol] + D-Ribose [cytosol]
   Genes: (yjfF [LF82_3459] and ytfQ [LF82_3714] and ytfR [LF82_3715] and ytfT [LF82_3716]) or (rbsA [LF82_1815] and rbsB [LF82_1816] and rbsC [LF82_1817] and rbsD [LF82_1818]) or (alsA [LF82_0075] and alsB [LF82_0076] and alsC [LF82_0077])

232. Phosphatidylethanolamine transport via ABC system (n-C16:1, periplasm)
   ATP [cytosol] + H2O [cytosol] + Phosphatidylethanolamine (dihexadec-9enoyl, n-C16:1) [cytosol] => ADP [cytosol] + H+ [cytosol] + Phosphatidylethanolamine (dihexadec-9enoyl, n-C16:1) [periplasm] + Phosphate [cytosol]
   Genes: msbA [LF82_1398]

233. L-rhamnose transport via proton symport (periplasm)
   H+ [periplasm] + L-Rhamnose [periplasm] => H+ [cytosol] + L-Rhamnose [cytosol]
   Genes: rhaT [LF82_1870]

234. Phosphatidylethanolamine transport via ABC system (n-C18:0, periplasm)
   ATP [cytosol] + H2O [cytosol] + Phosphatidylethanolamine (dioctadecanoyl, n-C18:0) [cytosol] => ADP [cytosol] + H+ [cytosol] + Phosphatidylethanolamine (dioctadecanoyl, n-C18:0) [periplasm] + Phosphate [cytosol]
   Genes: msbA [LF82_1398]

235. Pyridoxamine import
   Pyridoxamine [periplasm] => Pyridoxamine [cytosol]

236. Phosphatidylethanolamine transport via ABC system (n-C18:1, periplasm)
   ATP [cytosol] + H2O [cytosol] + Phosphatidylethanolamine (dioctadec-11-enoyl, n-C18:1) [cytosol] => ADP [cytosol] + H+ [cytosol] + Phosphatidylethanolamine (dioctadec-11-enoyl, n-C18:1) [periplasm] + Phosphate [cytosol]
   Genes: msbA [LF82_1398]

237. Pyridoxine import
   Pyridoxine [periplasm] => Pyridoxine [cytosol]

238. Pyridoxal import
   Pyridoxal [periplasm] => Pyridoxal [cytosol]

239. Thiol:disulfide reductase (DsbC)
   Protein disulfide isomerase II (oxidized) [periplasm] + Fused thiol:disulfide interchange protein (reduced) [cytosol] => Protein disulfide isomerase II (reduced) [periplasm] + Fused thiol:disulfide interchange protein (oxidized) [cytosol]
   Genes: dsbC [LF82_0523] and dipZ [LF82_0491]

240. D-sorbitol transport via PEP:Pyr PTS (periplasm)
   Phosphoenolpyruvate [cytosol] + D-Sorbitol [periplasm] => Pyruvate [cytosol] + D-Sorbitol 6-phosphate [cytosol]
   Genes: ptsH [LF82_1769] and ptsI [LF82_1770] and srlA [LF82_2170] and srlB [LF82_2171] and srlE [LF82_2173]

241. Sucrose transport via PEP:Pyr  (periplasm)
   Phosphoenolpyruvate [cytosol] + Sucrose [periplasm] => Pyruvate [cytosol] + Sucrose 6-phosphate [cytosol]
   Genes: crr [LF82_0357] and murP [LF82_1423] and ptsH [LF82_1769] and ptsI [LF82_1770]

242. Sulfoacetate transport via ABC system (periplasm)
   ATP [cytosol] + H2O [cytosol] + Sulfoacetate [periplasm] => ADP [cytosol] + H+ [cytosol] + Phosphate [cytosol] + Sulfoacetate [cytosol]
   Genes: ssuA [LF82_2188] and ssuB [LF82_2189] and ssuC [LF82_2190]

243. L-serine reversible transport via proton symport (periplasm)
   H+ [periplasm] + L-Serine [periplasm] <=> H+ [cytosol] + L-Serine [cytosol]
   Genes: sdac [LF82_2096] or tdcC [LF82_2232]

244. L-serine via sodium symport (periplasm)
   Sodium [periplasm] + L-Serine [periplasm] => Sodium [cytosol] + L-Serine [cytosol]
   Genes: sstT [LF82_2187]

245. Shikimate transport in via proton symport (periplasm)
   H+ [periplasm] + Shikimate [periplasm] => H+ [cytosol] + Shikimate [cytosol]
   Genes: shiA [LF82_2131]

246. D-tartrate transport via proton symport (3 H) (periplasm)
   3 H+ [periplasm] + D-tartrate [periplasm] => 3 H+ [cytosol] + D-tartrate [cytosol]
   Genes: dcuB [LF82_0450]

247. Taurine transport via ABC system (periplasm), EC 3.6.3.36
   ATP [cytosol] + H2O [cytosol] + Taurine [periplasm] => ADP [cytosol] + H+ [cytosol] + Phosphate [cytosol] + Taurine [cytosol]
   Genes: tauA [LF82_2225] and tauB [LF82_2226] and tauC [LF82_2227]

248. Thiol:disulfide reductase (DsbG)
   Fused thiol:disulfide interchange protein (reduced) [cytosol] + Periplasmic disulfide isomerase/thiol-disulphide oxidase (oxidized) [periplasm] => Fused thiol:disulfide interchange protein (oxidized) [cytosol] + Periplasmic disulfide isomerase/thiol-disulphide oxidase (reduced) [periplasm]
   Genes: dipZ [LF82_0491] and dsbG [LF82_0524]

249. Thymidine transport in via proton symport (periplasm)
   H+ [periplasm] + Thymidine [periplasm] => H+ [cytosol] + Thymidine [cytosol]
   Genes: nupC [LF82_1552] or nupG [LF82_1553]

250. Thymidine transport in via proton symport (periplasm)
   H+ [periplasm] + Thymidine [periplasm] <=> H+ [cytosol] + Thymidine [cytosol]
   Genes: xapB [LF82_2441]

251. Thiamine transport via ABC system (periplasm)
   ATP [cytosol] + H2O [cytosol] + Thiamin [periplasm] => ADP [cytosol] + H+ [cytosol] + Phosphate [cytosol] + Thiamin [cytosol]
   Genes: tbpA [LF82_2229] and thiP [LF82_2256] and thiQ [LF82_2257]

252. L-tryptophan reversible transport via proton symport (periplasm)
   H+ [periplasm] + L-Tryptophan [periplasm] <=> H+ [cytosol] + L-Tryptophan [cytosol]
   Genes: mtr [LF82_1410] or tnaB [LF82_2275] or yddG [LF82_2811] or aroP [LF82_0151]

253. Phosphatidylglycerol transport via ABC system (n-C12:0, periplasm)
   ATP [cytosol] + H2O [cytosol] + Phosphatidylglycerol (didodecanoyl, n-C12:0) [cytosol] => ADP [cytosol] + H+ [cytosol] + Phosphatidylglycerol (didodecanoyl, n-C12:0) [periplasm] + Phosphate [cytosol]
   Genes: msbA [LF82_1398]

254. Phosphatidylglycerol transport via ABC system (n-C14:0, periplasm)
   ATP [cytosol] + H2O [cytosol] + Phosphatidylglycerol (ditetradecanoyl, n-C14:0) [cytosol] => ADP [cytosol] + H+ [cytosol] + Phosphatidylglycerol (ditetradecanoyl, n-C14:0) [periplasm] + Phosphate [cytosol]
   Genes: msbA [LF82_1398]

255. Thymine transport out via proton antiport (periplasm)
   H+ [periplasm] + Thymine [cytosol] => H+ [cytosol] + Thymine [periplasm]

256. L-tyrosine reversible transport via proton symport (periplasm)
   H+ [periplasm] + L-Tyrosine [periplasm] <=> H+ [cytosol] + L-Tyrosine [cytosol]
   Genes: yddG [LF82_2811] or tyrP [LF82_2340] or aroP [LF82_0151] or pheP [LF82_1637]

257. Phosphatidylglycerol transport via ABC system (n-C14:1, periplasm)
   ATP [cytosol] + H2O [cytosol] + Phosphatidylglycerol (ditetradec-7-enoyl, n-C14:1) [cytosol] => ADP [cytosol] + H+ [cytosol] + Phosphatidylglycerol (ditetradec-7-enoyl, n-C14:1) [periplasm] + Phosphate [cytosol]
   Genes: msbA [LF82_1398]

258. Phosphatidylglycerol transport via ABC system (n-C16:0, periplasm)
   ATP [cytosol] + H2O [cytosol] + Phosphatidylglycerol (dihexadecanoyl, n-C16:0) [cytosol] => ADP [cytosol] + H+ [cytosol] + Phosphatidylglycerol (dihexadecanoyl, n-C16:0) [periplasm] + Phosphate [cytosol]
   Genes: msbA [LF82_1398]

259. Phosphatidylglycerol transport via ABC system (n-C16:1, periplasm)
   ATP [cytosol] + H2O [cytosol] + Phosphatidylglycerol (dihexadec-9-enoyl, n-C16:1) [cytosol] => ADP [cytosol] + H+ [cytosol] + Phosphatidylglycerol (dihexadec-9-enoyl, n-C16:1) [periplasm] + Phosphate [cytosol]
   Genes: msbA [LF82_1398]

260. Trehalose transport via PEP:Pyr PTS (periplasm), EC 2.7.1.69
   Phosphoenolpyruvate [cytosol] + Trehalose [periplasm] => Pyruvate [cytosol] + Alpha,alpha'-Trehalose 6-phosphate [cytosol]
   Genes: crr [LF82_0357] and ptsH [LF82_1769] and ptsI [LF82_1770] and treB [LF82_2298]

261. Phosphatidylglycerol transport via ABC system (n-C18:0, periplasm)
   ATP [cytosol] + H2O [cytosol] + Phosphatidylglycerol (dioctadecanoyl, n-C18:0) [cytosol] => ADP [cytosol] + H+ [cytosol] + Phosphatidylglycerol (dioctadecanoyl, n-C18:0) [periplasm] + Phosphate [cytosol]
   Genes: msbA [LF82_1398]

262. Phosphatidylglycerol transport via ABC system (n-C18:1, periplasm)
   ATP [cytosol] + H2O [cytosol] + Phosphatidylglycerol (dioctadec-11-enoyl, n-C18:1) [cytosol] => ADP [cytosol] + H+ [cytosol] + Phosphatidylglycerol (dioctadec-11-enoyl, n-C18:1) [periplasm] + Phosphate [cytosol]
   Genes: msbA [LF82_1398]

263. Uracil transport in via proton symport (periplasm)
   H+ [periplasm] + Uracil [periplasm] => H+ [cytosol] + Uracil [cytosol]
   Genes: uraA [LF82_2384]

264. Uracil transport in via proton symport (periplasm)
   H+ [periplasm] + Uracil [periplasm] <=> H+ [cytosol] + Uracil [cytosol]
   Genes: rutG [LF82_2055]

265. Urea transport via facilitate diffusion (periplasm)
   Urea [periplasm] <=> Urea [cytosol]
   Genes: glpF [LF82_0868]

266. Uridine transport in via proton symport (periplasm)
   H+ [periplasm] + Uridine [periplasm] => H+ [cytosol] + Uridine [cytosol]
   Genes: nupC [LF82_1552] or nupG [LF82_1553]

267. Uridine transport in via proton symport (periplasm)
   H+ [periplasm] + Uridine [periplasm] <=> H+ [cytosol] + Uridine [cytosol]
   Genes: xapB [LF82_2441]

268. L-valine transport via ABC system (periplasm)
   ATP [cytosol] + H2O [cytosol] + L-Valine [periplasm] => ADP [cytosol] + H+ [cytosol] + Phosphate [cytosol] + L-Valine [cytosol]
   Genes: livF [LF82_1201] and livG [LF82_1202] and livH [LF82_1203] and livJ [LF82_1204] and livM [LF82_1206]

269. L-valine reversible transport via proton symport (periplasm)
   H+ [periplasm] + L-Valine [periplasm] <=> H+ [cytosol] + L-Valine [cytosol]
   Genes: brnQ [LF82_0245] or (ygaH [LF82_3128] and ygaZ [LF82_3135])

270. Xanthine transport in via proton symport (periplasm)
   H+ [periplasm] + Xanthine [periplasm] => H+ [cytosol] + Xanthine [cytosol]
   Genes: yicE [LF82_3354] or ygfO [LF82_3174]

271. Xanthine reversible transport (periplasm)
   Xanthine [periplasm] <=> Xanthine [cytosol]

272. Phosphatidylglycerophosphate transport via ABC system (n-C12:0, periplasm)
   ATP [cytosol] + H2O [cytosol] + Phosphatidylglycerophosphate (didodecanoyl, n-C12:0) [cytosol] => ADP [cytosol] + H+ [cytosol] + Phosphatidylglycerophosphate (didodecanoyl, n-C12:0) [periplasm] + Phosphate [cytosol]
   Genes: msbA [LF82_1398]

273. Xanthosine transport via proton symport (periplasm)
   H+ [periplasm] + Xanthosine [periplasm] <=> H+ [cytosol] + Xanthosine [cytosol]
   Genes: xapB [LF82_2441]

274. Phosphatidylglycerophosphate transport via ABC system (n-C14:0, periplasm)
   ATP [cytosol] + H2O [cytosol] + Phosphatidylglycerophosphate (ditetradecanoyl, n-C14:0) [cytosol] => ADP [cytosol] + H+ [cytosol] + Phosphatidylglycerophosphate (ditetradecanoyl, n-C14:0) [periplasm] + Phosphate [cytosol]
   Genes: msbA [LF82_1398]

275. L-xylulose transport in via proton symport (periplasm)
   H+ [periplasm] + L-Xylulose [periplasm] => H+ [cytosol] + L-Xylulose [cytosol]
   Genes: yiaM [LF82_3341] and yiaN [LF82_3342] and yiaO [LF82_3343]

276. D-xylose transport via ABC system (periplasm)
   ATP [cytosol] + H2O [cytosol] + D-Xylose [periplasm] => ADP [cytosol] + H+ [cytosol] + Phosphate [cytosol] + D-Xylose [cytosol]
   Genes: xylF [LF82_2455] and xylG [LF82_2456] and xylH [LF82_2457]

277. Phosphatidylglycerophosphate transport via ABC system (n-C14:1, periplasm)
   ATP [cytosol] + H2O [cytosol] + Phosphatidylglycerophosphate (ditetradec-7-enoyl, n-C14:1) [cytosol] => ADP [cytosol] + H+ [cytosol] + Phosphatidylglycerophosphate (ditetradec-7-enoyl, n-C14:1) [periplasm] + Phosphate [cytosol]
   Genes: msbA [LF82_1398]

278. Phosphatidylglycerophosphate transport via ABC system (n-C16:0, periplasm)
   ATP [cytosol] + H2O [cytosol] + Phosphatidylglycerophosphate (dihexadecanoyl, n-C16:0) [cytosol] => ADP [cytosol] + H+ [cytosol] + Phosphatidylglycerophosphate (dihexadecanoyl, n-C16:0) [periplasm] + Phosphate [cytosol]
   Genes: msbA [LF82_1398]

279. Phosphatidylglycerophosphate transport via ABC system (n-C16:1, periplasm)
   ATP [cytosol] + H2O [cytosol] + Phosphatidylglycerophosphate (dihexadec-9-enoyl, n-C16:1) [cytosol] => ADP [cytosol] + H+ [cytosol] + Phosphatidylglycerophosphate (dihexadec-9-enoyl, n-C16:1) [periplasm] + Phosphate [cytosol]
   Genes: msbA [LF82_1398]

280. Phosphatidylglycerophosphate transport via ABC system (n-C18:0, periplasm)
   ATP [cytosol] + H2O [cytosol] + Phosphatidylglycerophosphate (dioctadecanoyl, n-C18:0) [cytosol] => ADP [cytosol] + H+ [cytosol] + Phosphatidylglycerophosphate (dioctadecanoyl, n-C18:0) [periplasm] + Phosphate [cytosol]
   Genes: msbA [LF82_1398]

281. Phosphatidylglycerophosphate transport via ABC system (n-C18:1, periplasm)
   ATP [cytosol] + H2O [cytosol] + Phosphatidylglycerophosphate (dioctadec-11-enoyl, n-C18:1) [cytosol] => ADP [cytosol] + H+ [cytosol] + Phosphatidylglycerophosphate (dioctadec-11-enoyl, n-C18:1) [periplasm] + Phosphate [cytosol]
   Genes: msbA [LF82_1398]

282. 1-deoxy-d-xyluose transport
   1-deoxy-D-xylulose [periplasm] + H+ [periplasm] => 1-deoxy-D-xylulose [cytosol] + H+ [cytosol]

283. 4-hydroxy-L-threonine transport
   4-Hydroxy-L-threonine [periplasm] + H+ [periplasm] <=> 4-Hydroxy-L-threonine [cytosol] + H+ [cytosol]
   Genes: tdcC [LF82_2232]

284. N-Acetyl-D-galactosamine transport via PEP:Pyr PTS  (periplasm)
   N-Acetyl-D-galactosamine [periplasm] + Phosphoenolpyruvate [cytosol] => N Acetyl D galactosamine 6 phosphate [cytosol] + Pyruvate [cytosol]
   Genes: agaV [LF82_0051] and agaW [LF82_0052] and LF82_513 and LF82_514 and LF82_515

285. L-arabinose transport via ABC system (periplasm), EC 3.6.3.17
   L-Arabinose [periplasm] + ATP [cytosol] + H2O [cytosol] => ADP [cytosol] + L-Arabinose [cytosol] + H+ [cytosol] + Phosphate [cytosol]
   Genes: araF [LF82_0110] and araG [LF82_0111] and araH [LF82_0112]

286. L-arabinose transport via proton symport (periplasm)
   L-Arabinose [periplasm] + H+ [periplasm] <=> L-Arabinose [cytosol] + H+ [cytosol]
   Genes: arae [LF82_0109]

287. L-arabinose transport via proton antiport (periplasm)
   L-Arabinose [cytosol] + H+ [periplasm] => L-Arabinose [periplasm] + H+ [cytosol]
   Genes: ydeA [LF82_2815]

288. Lysine/Cadaverine antiporter (periplasm)
   1,5-Diaminopentane [cytosol] + H+ [periplasm] + L-Lysine [periplasm] => 1,5-Diaminopentane [periplasm] + H+ [cytosol] + L-Lysine [cytosol]
   Genes: cadB [LF82_0255]

289. L-lysine transport out via proton antiport (cytoplasm to periplasm)
   H+ [periplasm] + L-Lysine [cytosol] => H+ [cytosol] + L-Lysine [periplasm]
   Genes: argO [LF82_0124]

290. L-lysine transport via ABC system (periplasm), EC 3.6.3.21
   ATP [cytosol] + H2O [cytosol] + L-Lysine [periplasm] => ADP [cytosol] + H+ [cytosol] + L-Lysine [cytosol] + Phosphate [cytosol]
   Genes: argT [LF82_0129] and hisM [LF82_1007] and hisP [LF82_1008] and hisQ [LF82_1009]

291. L-lysine transport in via proton symport (periplasm)
   H+ [periplasm] + L-Lysine [periplasm] => H+ [cytosol] + L-Lysine [cytosol]
   Genes: lysP [LF82_1240]

292. Citrate transport out via proton antiport (periplasm)
   Citrate [cytosol] + H+ [periplasm] => Citrate [periplasm] + H+ [cytosol]

293. Citrate transport via succinate antiport (periplasm)
   Citrate [periplasm] + Succinate [cytosol] => Citrate [cytosol] + Succinate [periplasm]
   Genes: citT [LF82_0312]

294. Succinate transport via proton symport (2 H) (periplasm)
   2 H+ [periplasm] + Succinate [periplasm] => 2 H+ [cytosol] + Succinate [cytosol]
   Genes: dctA [LF82_0447]

295. Succinate:aspartate antiporter (periplasm)
   L-Aspartate [periplasm] + Succinate [cytosol] => L-Aspartate [cytosol] + Succinate [periplasm]
   Genes: dcuA [LF82_0449] or dcuB [LF82_0450] or dcuC [LF82_0451] Closed in the default model.

296. Succintate transport via proton symport (3 H) (periplasm)
   3 H+ [periplasm] + Succinate [periplasm] => 3 H+ [cytosol] + Succinate [cytosol]
   Genes: dcuB [LF82_0450] or dcuA [LF82_0449]

297. Succinate transport out via proton antiport (periplasm)
   H+ [periplasm] + Succinate [cytosol] => H+ [cytosol] + Succinate [periplasm]

298. Tartrate/succinate antiporter (periplasm)
   Succinate [cytosol] + L-tartrate [periplasm] <=> Succinate [periplasm] + L-tartrate [cytosol]
   Genes: ttdT [LF82_2333]

299. Succinate:fumarate antiporter (periplasm)
   Fumarate [periplasm] + Succinate [cytosol] => Fumarate [cytosol] + Succinate [periplasm]
   Genes: dcuB [LF82_0450] or dcuC [LF82_0451] or dcuA [LF82_0449] Closed in the default model.

300. Succinate:malate antiporter (periplasm)
   L-Malate [periplasm] + Succinate [cytosol] => L-Malate [cytosol] + Succinate [periplasm]
   Genes: dcuA [LF82_0449] or dcuB [LF82_0450] or dcuC [LF82_0451] Closed in the default model.

301. L-malate transport out via proton antiport (periplasm)
   H+ [periplasm] + L-Malate [cytosol] => H+ [cytosol] + L-Malate [periplasm]

302. Malate transport via proton symport (2 H) (periplasm)
   2 H+ [periplasm] + L-Malate [periplasm] => 2 H+ [cytosol] + L-Malate [cytosol]
   Genes: dctA [LF82_0447]

303. Malate transport via proton symport (3 H) (periplasm)
   3 H+ [periplasm] + L-Malate [periplasm] => 3 H+ [cytosol] + L-Malate [cytosol]
   Genes: dcuB [LF82_0450] or dcuA [LF82_0449]

304. Succinate:D-tartrate antiporter (periplasm)
   Succinate [cytosol] + D-tartrate [periplasm] => Succinate [periplasm] + D-tartrate [cytosol]
   Genes: dcuB [LF82_0450] Closed in the default model.

305. D-carnitine transport via ABC system (periplasm)
   ATP [cytosol] + D-Carnitine [periplasm] + H2O [cytosol] => ADP [cytosol] + D-Carnitine [cytosol] + H+ [cytosol] + Phosphate [cytosol]
   Genes: proV [LF82_1735] and proW [LF82_1736] and proX [LF82_1737]

306. D-carnitine outward transport (H+ antiport)
   D-Carnitine [periplasm] + H+ [periplasm] <=> D-Carnitine [cytosol] + H+ [cytosol]
   Genes: proP [LF82_1732]

307. L-carnitine/D-carnitine antiporter (periplasm)
   D-Carnitine [cytosol] + L-Carnitine [periplasm] => D-Carnitine [periplasm] + L-Carnitine [cytosol]
   Genes: caiT [LF82_0263]

308. L-cysteine export via ABC system (cytoplasm to periplasm), EC 3.6.3.21
   ATP [cytosol] + L-Cysteine [cytosol] + H2O [cytosol] => ADP [cytosol] + L-Cysteine [periplasm] + H+ [cytosol] + Phosphate [cytosol]
   Genes: cydC [LF82_0402] and cydD [LF82_0403]

309. L-cysteine uptake via ABC system (periplasm), EC 3.6.3.21
   ATP [cytosol] + L-Cysteine [periplasm] + H2O [cytosol] => ADP [cytosol] + L-Cysteine [cytosol] + H+ [cytosol] + Phosphate [cytosol]

310. L-cysteine export via facilitated transport
   L-Cysteine [cytosol] => L-Cysteine [periplasm]
   Genes: eamB [LF82_0538] or eamA [LF82_0537]

311. Formate transport via proton symport (uptake only, periplasm)
   Formate [periplasm] + H+ [periplasm] => Formate [cytosol] + H+ [cytosol]
   Genes: focA [LF82_0720]

312. Formate transport via diffusion (cytoplasm to periplasm)
   Formate [cytosol] => Formate [periplasm]
   Genes: focA [LF82_0720]

313. Glutathione export via ABC system (cytoplasm to periplasm)
   ATP [cytosol] + Reduced glutathione [cytosol] + H2O [cytosol] => ADP [cytosol] + Reduced glutathione [periplasm] + H+ [cytosol] + Phosphate [cytosol]
   Genes: cydC [LF82_0402] and cydD [LF82_0403]

314. Reduced glutathione via ABC system (periplasm)
   ATP [cytosol] + Reduced glutathione [periplasm] + H2O [cytosol] => ADP [cytosol] + Reduced glutathione [cytosol] + H+ [cytosol] + Phosphate [cytosol]
   Genes: gsiA [LF82_0932] and gsiB [LF82_0933] and gsiC [LF82_0934] and gsiD [LF82_0935]

315. Lactose transport via proton aniport (periplasm)
   H+ [periplasm] + Lactose [cytosol] => H+ [cytosol] + Lactose [periplasm]
   Genes: setB [LF82_2124] or ydeA [LF82_2815]

316. Lactose transport via proton symport (periplasm)
   H+ [periplasm] + Lactose [periplasm] <=> H+ [cytosol] + Lactose [cytosol]
   Genes: lacY [LF82_1167]

317. Spermidine transport via ABC system (periplasm), EC 3.6.3.31
   ATP [cytosol] + H2O [cytosol] + Spermidine [periplasm] => ADP [cytosol] + H+ [cytosol] + Phosphate [cytosol] + Spermidine [cytosol]
   Genes: (potA [LF82_1684] and potB [LF82_1685] and potC [LF82_1686] and potD [LF82_1687]) or (ydcS [LF82_2802] and ydcT [LF82_2803] and ydcU [LF82_2804] and ydcV [LF82_2805])

318. Spermidine transport out via proton antiport (periplasm)
   H+ [periplasm] + Spermidine [cytosol] => H+ [cytosol] + Spermidine [periplasm]
   Genes: mdtI [LF82_1300] and mdtJ [LF82_1301]

319. L-threonine transport via ABC system (periplasm)
   ATP [cytosol] + H2O [cytosol] + L-Threonine [periplasm] => ADP [cytosol] + H+ [cytosol] + Phosphate [cytosol] + L-Threonine [cytosol]
   Genes: livF [LF82_1201] and livG [LF82_1202] and livH [LF82_1203] and livJ [LF82_1204] and livM [LF82_1206]

320. L-threonine efflux transport via proton antiport (periplasm)
   H+ [periplasm] + L-Threonine [cytosol] => H+ [cytosol] + L-Threonine [periplasm]
   Genes: rhtA [LF82_1874] or rhtC [LF82_1876]

321. L-threonine reversible transport via proton symport (periplasm)
   H+ [periplasm] + L-Threonine [periplasm] <=> H+ [cytosol] + L-Threonine [cytosol]
   Genes: tdcC [LF82_2232]

322. L-threonine  via sodium symport (periplasm)
   Sodium [periplasm] + L-Threonine [periplasm] => Sodium [cytosol] + L-Threonine [cytosol]
   Genes: sstT [LF82_2187]

323. D-arabinose transport via proton symport (periplasm)
   D Arabinose [periplasm] + H+ [periplasm] <=> D Arabinose [cytosol] + H+ [cytosol]
   Genes: arae [LF82_0109]

324. D-arabinose transport via proton antiport (periplasm)
   D Arabinose [cytosol] + H+ [periplasm] => D Arabinose [periplasm] + H+ [cytosol]
   Genes: ydeA [LF82_2815]

325. D-arabinose transport via ABC system (periplasm)
   D Arabinose [periplasm] + ATP [cytosol] + H2O [cytosol] => ADP [cytosol] + D Arabinose [cytosol] + H+ [cytosol] + Phosphate [cytosol]
   Genes: araF [LF82_0110] and araG [LF82_0111] and araH [LF82_0112]